Pathway figure: Mitochondrial metabolic therapeutic targets
Paper: Metabolic dependencies and vulnerabilities in leukemia. Marissa Rashkovan, et al. Genes Dev. 2019 Nov 1;33(21-22):1460-1474. PMC6824464, F2
Possible Homo sapiens genes, matched automatically to the figure's text: WDTC1, BAK1, BAX, BCL2, BCL2L11

Caption: Mitochondrial metabolic therapeutic targets. The mitochondria also serves as a major energy factory in leukemia cells in support of targeting oxidative phosphorylation with biguanide drugs (metformin and phenformin) and mitochondrial protein biosynthesis with tigecycline. Leukemia cells, which are highly dependent on arginine–creatine metabolism, are sensitive to cyclocreatine-mediated inhibition of creatine kinase. Activation of the intrinsic apoptosis pathway with BH3 mimetic drugs such as ABT199 activate the BAK–BAX complex to introduce pores in the mitochondrial membrane, enhancing the activity of mitochondrial metabolism-targeting drugs.
